Relations of Homo sapiens DOP1B in Comparative Toxicogenomics Database, through Pathway Commons
Gene-to-gene relations here were derived automatically, often by joining two papers through a shared chemical. They need not mean that one gene acts on the other.

DOP1B has its expression controlled by TGFB1 [PMID 30165855].
DOP1B has its state changed by AQP7 [PMID 11972053, 32406909]; AQP9 [PMID 11972053, 19341753, 32406909]; AS3MT [PMID 28537708, 32406909]; CTSL [PMID 23968587, 32406909]; CXCL8 [PMID 25435355, 28238931]; GSTO1 [PMID 16930657, 32406909]; HSPA1A [PMID 25435355, 31730894]; PNP [PMID 12928150, 19248796, 32406909]; SLCO1B1 [PMID 16479312, 32406909].
DOP1B is affected by (-)-epigallocatechin 3-gallate [PMID 22079256]; 17beta-estradiol [PMID 19167446, 30165855]; 2,2',4,4'-Tetrabromodiphenyl ether [PMID 31675489]; 2,4-dibromophenyl 2,4,6-tribromophenyl ether [PMID 31675489]; 3,3',5,5'-tetrabromobisphenol A [PMID 31675489]; Aflatoxin B2 alpha [PMID 30157460]; CGP 52608 [PMID 28238834]; FR900359 [PMID 37730182]; Lactic Acid [PMID 30851411]; aflatoxin B1 [PMID 30157460]; arsenite(3-) [PMID 23974009, 32406909]; benzo[a]pyrene [PMID 19770486, 20064835, 25435355]; benzo[a]pyrene diol epoxide I [PMID 20382639]; benzo[e]pyrene [PMID 30157460]; bis(2-ethylhexyl) phthalate [PMID 31163220]; bisphenol A [PMID 31675489]; caffeine [PMID 35688186]; cisplatin [PMID 27392435, 27594783]; copper(II) sulfate [PMID 19549813]; coumestrol [PMID 19167446]; cyclosporin A [PMID 25562108]; decabromodiphenyl ether [PMID 31675489]; hydrogen peroxide [PMID 21179406]; isotretinoin [PMID 20436886]; methapyrilene [PMID 30157460].
DOP1B is affected by methyl methanesulfonate [PMID 23649840]; paracetamol [PMID 22230336, 29067470]; potassium chromate [PMID 22079256]; temozolomide [PMID 31758290]; tris(2-butoxyethyl) phosphate [PMID 29024780]; urethane [PMID 28818685]; valproic acid [PMID 17963808, 25979313].
DOP1B is in a complex with G3BP1; RORA.